tetrahydroxy-5-cholan-24-oic acid
Mus musculus, Comparative Toxicogenomics Database, MeSH C474453

Interactions in context:
- ABCB11 gene mutant form results in increased abundance of tetrahydroxy-5-cholan-24-oic acid (PMID 12562825)
